PD-L1 reverse signaling in tumor cells and macrophages
Immune Checkpoint Ligand Reverse Signaling: Looking Back to Go Forward in Cancer Therapy. Daniele Lecis, et al. Cancers (Basel). 2019 May;11(5):624. PMC6563035, F1

PD-L1 reverse signaling in tumor cells and macrophages. Besides the effects mediated by PD-L1 triggering of PD-1 expressed by T cells, recent evidence supports the existence of a reverse signaling in PD-L1 expressing cells, either tumor cells or macrophages. In the case of neoplastic cells, it has been shown that the short intra-cytoplasmatic tail of the PD-L1 molecule contains some non-classical signal transduction motifs that mediate protection from IFNγ-induced cell death []. Similarly, PD-L1 reverse signaling, mediated by the binding of either cell-bound or soluble PD-1, has been demonstrated to support the proliferation and survival of classical Hodgkin lymphoma cells []. Differently from neoplastic cells, in macrophages, a PD-L1 cell intrinsic pathway seems to stimulate a constitutive inhibitory signal that, when interrupted, induces the up-regulation of activation markers, such as CD80, CD86 and MHC II molecules, and activates an anti-tumor phenotype in tumor-associated macrophages (TAMs) [].

Text mining of the figure suggests these Homo sapiens genes: CD80, CD86, IFNG
Text mining of the figure suggests these Mus musculus genes: Cd80, Cd86, Ifng
